Ciladopa hydrochloride (USAN)
KEGG drug D03494
Also called: Tremerase (TN)

## Properties
  Formula: C21H26N2O4. HCl
  Exact mass: 406.1659
  Mol weight: 406.90

## Efficacy
  Antiparkinsonian, Dopamine receptor agonist

## Targets
  DRD1
  DRD2

## Pathways of the targets
  Neuroactive ligand-receptor interaction (hsa04080)
  Dopaminergic synapse (hsa04728)

## Class
  Neuropsychiatric agent
  DG01472  Dopamine agonist

## Classification
  Drug groups > Neuropsychiatric agent > DG01472  Dopamine agonist
  Target-based classification of drugs > G Protein-coupled receptors > Rhodopsin family > Dopamine > DRD1
  Target-based classification of drugs > G Protein-coupled receptors > Rhodopsin family > Dopamine > DRD2

## Cross-references
  CAS: 83529-09-3
  PubChem: 17397630
  LigandBox: D03494
